14 reactions in ModelSEED biochemistry, ordered through shared intermediates.

1. rxn00248 | (S)-malate:NAD+ oxidoreductase | NAD + L-Malate <=> NADH + Oxaloacetate + H+ | EC 1.1.1.299, 1.1.1.37; dG'0 5.6 +/- 1.1 kcal/mol (openTECR)
2. rxn00256 | acetyl-CoA:oxaloacetate C-acetyltransferase (thioester-hydrolysing) | CoA + H+ + Citrate <=> H2O + Acetyl-CoA + Oxaloacetate | EC 2.3.3.1, 2.3.3.16, 2.3.3.3, 4.1.3.7; dG'0 8.6 +/- 0.5 kcal/mol (openTECR)
3. rxn00285 | Succinate:CoA ligase (ADP-forming) | ATP + CoA + Succinate <=> ADP + Phosphate + Succinyl-CoA | EC 6.2.1.5; dG'0 0.8 +/- 0.0 kcal/mol (openTECR)
4. rxn25982 | dihydrolipoyllysine-residue succinyltransferase | Succinyl-CoA + Oxo-glutarate-dehydrogenase-DH-lipoyl <=> CoA + Oxo-glutarate-dehydro-suc-DH-lipoyl | EC 2.3.1.61
5. rxn00306 | Succinate:CoA ligase (GDP-forming) | CoA + Succinate + GTP <=> Phosphate + GDP + Succinyl-CoA | EC 6.2.1.4; dG'0 0.2 +/- 0.2 kcal/mol (openTECR)
6. rxn00799 | (S)-malate hydro-lyase (fumarate-forming) | L-Malate <=> H2O + Fumarate | EC 4.2.1.2; dG'0 0.9 +/- 0.1 kcal/mol (openTECR)
7. rxn00974 | citrate hydro-lyase (cis-aconitate-forming) | Citrate <=> H2O + cis-Aconitate | EC 4.2.1.3, 4.2.1.4; dG'0 1.8 +/- 0.1 kcal/mol (openTECR)
8. rxn15280 | isocitrate hydro-lyase (cis-aconitate-forming) | D-threo-Isocitric acid <=> H2O + cis-Aconitate | EC 4.2.1.3; dG'0 0.4 +/- 0.1 kcal/mol (openTECR)
9. rxn09272 | fumarate reductase complex (i.e. FRD, involved in anaerobic respiration, repressed in aerobic respiration) | Succinate + Ubiquinone-8 => Fumarate + Ubiquinol-8 | EC 1.3.5.1, 1.3.99.1
10. rxn15056 | Isocitrate:NAD+ oxidoreductase (decarboxylating) | NAD + D-threo-Isocitric acid <=> NADH + CO2 + 2-Oxoglutarate | EC 1.1.1.286, 1.1.1.41
11. rxn17746 | alpha-ketoglutarate dehydrogenase | 2-Oxoglutarate + H+ + Oxo-glutarate-dehydrogenase-lipoyl <=> CO2 + Oxo-glutarate-dehydro-suc-DH-lipoyl | EC 1.2.4.2
12. rxn27229 | fumarate reductase complex (i.e. FRD, involved in anaerobic respiration, repressed in aerobic respiration) | Succinate + Ubiquinones <=> Fumarate + Ubiquinols | EC 1.3.5.1
13. rxn37562 | fumarate reductase complex (i.e. FRD, involved in anaerobic respiration, repressed in aerobic respiration) | Succinate + Ubiquinone-9 => Fumarate + ubiquinol(9) | EC 1.3.5.1
14. rxn37563 | fumarate reductase complex (i.e. FRD, involved in anaerobic respiration, repressed in aerobic respiration) | Succinate + Ubidecarenone => Fumarate + ubiquinol(10) | EC 1.3.5.1

These steps belong to the MetaCyc pathway TCA cycle III (animals).
Classes: Generation of Precursor Metabolite and Energy
Contained in: TCA cycle